Candidate Homo sapiens genes, from OCR of the figure and alias matching: GPI, GBE1, LPA, ACLY, FH, OGDH

Caption: Key gene expression patterns in carbohydrate metabolism and lipid metabolism pathways in the pulp and seeds of Symplocos paniculate. SUS: Sucrose Synthase; UDP-G: uridine 5′-diphosphoglucose disodium; SPS: Sucrose-Phosphate Synthase; WAXY: Granule-Bound Starch Synthase; SS: Starch Synthase; GBE1: Starch Branching Enzyme; HK: hexokinase; GPI: glucose-6-phosphate isomerase; FBP: fructose-1,6-bisphosphatase; PFK: 6-phosphofructokinase 1; FBA: fructose-bisphosphate aldolase, class I; TPI: triosephosphate isomerase; PGK: phosphoglycerate kinase; ENO: enolase; PK: pyruvate kinase; PDH: pyruvate dehydrogenase; ACLY: ATP citrate (pro-S)-lyase; ACO: aconitate hydratase; IDH: isocitrate dehydrogenase (NADP+); OGDH: 2-oxoglutarate dehydrogenase(E1); LSC: succinyl-CoA synthetase alpha subunit; FH: fumarate hydratase; MDH: malate dehydrogenase; ACC: acetyl-CoA carboxylase; MAT: malate dehydrogenase; KAS III:3-oxoacyl-[ACP] synthase III; KAS II:3-oxoacyl-[ACP] synthase II; EAR: enoyl-[ACP] reductase I; HAD: 3-hydroxyacyl-[ACP] dehydratase; KAR: 3-oxoacyl-[ACP] reductase; FATA: fatty acyl-ACP thioesterase A; FATB: fatty acyl-ACP thioesterase B; GPAT: glycerol-3-phosphate O-acyltransferase; LPAAT: lysophospholipid acyltransferase; PAP: phosphatidate phosphatase; TAGL: triacylglycerol lipase; DGAT: diacylglycerol O-acyltransferase
Paper: Transcriptome Analysis Unveiled the Intricate Interplay between Sugar Metabolism and Lipid Biosynthesis in Symplocos paniculate Fruit. Wenjun Li, et al. Plants (Basel). 2023 Jul;12(14). PMC10385272, F5
Pathway figure: Key gene expression patterns in carbohydrate metabolism and lipid metabolism pathways in the pulp and seeds of Symplocos paniculate
